# Arf-GAP with SH3 domain, ANK repeat and PH domain-containing protein 1 (gene ASAP1, UniProt O97902, BMDBP01332)

Organism: Bos taurus
Type: enzyme
General function: Cell wall/membrane/envelope biogenesis
Specific function: Possesses phosphatidylinositol 4,5-bisphosphate-dependent GTPase-activating protein activity for ARF1 (ADP ribosylation factor 1) and ARF5 and a lesser activity towards ARF6. May coordinate membrane trafficking with cell growth or actin cytoskeleton remodeling by binding to both SRC and PIP2. Plays a role in ciliogenesis (By similarity). May function as a signal transduction protein involved in the differentiation of fibroblasts into adipocytes and possibly other cell types.

## Associated metabolites
Zinc; PIP2(16:0/16:0); PIP2(16:0/16:1(9Z)); PIP2(16:0/16:2(9Z,12Z)); PIP2(16:0/18:0); PIP2(16:0/18:1(11Z)); PIP2(16:0/18:1(9Z)); PIP2(16:0/18:2(9Z,12Z)); PIP2(16:0/20:1(11Z)); PIP2(16:0/20:2(11Z,14Z)); PIP2(16:0/20:3(5Z,8Z,11Z)); PIP2(16:0/20:3(8Z,11Z,14Z)); PIP2(16:0/20:4(5Z,8Z,11Z,14Z)); PIP2(16:0/20:4(8Z,11Z,14Z,17Z)); PIP2(16:0/22:2(13Z,16Z)); PIP2(16:0/22:3(10Z,13Z,16Z)); PIP2(16:0/22:4(10Z,13Z,16Z,19Z)); PIP2(16:0/22:4(7Z,10Z,13Z,16Z)); PIP2(16:0/22:5(4Z,7Z,10Z,13Z,16Z)); PIP2(16:0/22:5(7Z,10Z,13Z,16Z,19Z)); PIP2(16:1(9Z)/16:0); PIP2(16:1(9Z)/16:1(9Z)); PIP2(16:1(9Z)/18:0); PIP2(16:1(9Z)/18:1(11Z)); PIP2(16:1(9Z)/18:1(9Z)); PIP2(16:2(9Z,12Z)/16:0); PIP2(16:2(9Z,12Z)/18:0); PIP2(16:2(9Z,12Z)/22:3(10Z,13Z,16Z)); PIP2(18:0/16:0); PIP2(18:0/16:1(9Z)); PIP2(18:0/16:2(9Z,12Z)); PIP2(18:0/18:1(11Z)); PIP2(18:0/18:1(9Z)); PIP2(18:0/18:2(9Z,12Z)); PIP2(18:0/18:3(6Z,9Z,12Z)); PIP2(18:0/18:3(9Z,12Z,15Z)); PIP2(18:0/20:2(11Z,14Z)); PIP2(18:0/20:3(5Z,8Z,11Z)); PIP2(18:0/20:3(8Z,11Z,14Z)); PIP2(18:0/20:4(5Z,8Z,11Z,14Z)); PIP2(18:0/20:4(8Z,11Z,14Z,17Z)); PIP2(18:1(11Z)/16:0); PIP2(18:1(11Z)/16:1(9Z)); PIP2(18:1(11Z)/18:0); PIP2(18:1(11Z)/18:1(11Z)); PIP2(18:1(11Z)/18:1(9Z)); PIP2(18:1(11Z)/18:2(9Z,12Z)); PIP2(18:1(11Z)/18:3(6Z,9Z,12Z)); PIP2(18:1(11Z)/18:3(9Z,12Z,15Z)); PIP2(18:1(11Z)/20:1(11Z)); PIP2(18:1(11Z)/20:3(5Z,8Z,11Z)); PIP2(18:1(11Z)/20:3(8Z,11Z,14Z)); PIP2(18:1(11Z)/20:4(5Z,8Z,11Z,14Z)); PIP2(18:1(11Z)/20:4(8Z,11Z,14Z,17Z)); PIP2(18:1(9Z)/16:0); PIP2(18:1(9Z)/16:1(9Z)); PIP2(18:1(9Z)/18:0); PIP2(18:1(9Z)/18:1(11Z)); PIP2(18:1(9Z)/18:1(9Z)); PIP2(18:1(9Z)/18:2(9Z,12Z)); PIP2(18:1(9Z)/18:3(6Z,9Z,12Z)); PIP2(18:1(9Z)/18:3(9Z,12Z,15Z)); PIP2(18:1(9Z)/20:1(11Z)); PIP2(18:1(9Z)/20:3(5Z,8Z,11Z)); PIP2(18:1(9Z)/20:3(8Z,11Z,14Z)); PIP2(18:1(9Z)/20:4(5Z,8Z,11Z,14Z)); PIP2(18:1(9Z)/20:4(8Z,11Z,14Z,17Z)); PIP2(18:2(9Z,12Z)/16:0); PIP2(18:2(9Z,12Z)/18:0); PIP2(18:2(9Z,12Z)/18:1(11Z)); PIP2(18:2(9Z,12Z)/18:1(9Z)); PIP2(18:2(9Z,12Z)/18:2(9Z,12Z)); PIP2(18:2(9Z,12Z)/20:0); PIP2(18:2(9Z,12Z)/20:1(11Z)); PIP2(18:2(9Z,12Z)/20:2(11Z,14Z)); PIP2(18:2(9Z,12Z)/20:3(5Z,8Z,11Z)); PIP2(18:2(9Z,12Z)/20:3(8Z,11Z,14Z)); PIP2(18:3(6Z,9Z,12Z)/18:0); PIP2(18:3(6Z,9Z,12Z)/18:1(11Z)); PIP2(18:3(6Z,9Z,12Z)/18:1(9Z)); PIP2(18:3(9Z,12Z,15Z)/18:0); PIP2(18:3(9Z,12Z,15Z)/18:1(11Z)); PIP2(18:3(9Z,12Z,15Z)/18:1(9Z)); PIP2(20:0/18:2(9Z,12Z)); PIP2(20:1(11Z)/16:0); PIP2(20:1(11Z)/18:1(11Z)); PIP2(20:1(11Z)/18:1(9Z)); PIP2(20:1(11Z)/18:2(9Z,12Z)); PIP2(20:2(11Z,14Z)/16:0); PIP2(20:2(11Z,14Z)/18:0); PIP2(20:2(11Z,14Z)/18:2(9Z,12Z)); PIP2(20:3(5Z,8Z,11Z)/16:0); PIP2(20:3(5Z,8Z,11Z)/18:0); PIP2(20:3(5Z,8Z,11Z)/18:1(11Z)); PIP2(20:3(5Z,8Z,11Z)/18:1(9Z)); PIP2(20:3(5Z,8Z,11Z)/18:2(9Z,12Z)); PIP2(20:3(8Z,11Z,14Z)/16:0); PIP2(20:3(8Z,11Z,14Z)/18:0); PIP2(20:3(8Z,11Z,14Z)/18:1(11Z)); PIP2(20:3(8Z,11Z,14Z)/18:1(9Z)); PIP2(20:3(8Z,11Z,14Z)/18:2(9Z,12Z)); PIP2(20:4(5Z,8Z,11Z,14Z)/16:0); PIP2(20:4(5Z,8Z,11Z,14Z)/18:0); PIP2(20:4(5Z,8Z,11Z,14Z)/18:1(11Z)); PIP2(20:4(5Z,8Z,11Z,14Z)/18:1(9Z)); PIP2(20:4(8Z,11Z,14Z,17Z)/16:0); PIP2(20:4(8Z,11Z,14Z,17Z)/18:0); PIP2(20:4(8Z,11Z,14Z,17Z)/18:1(11Z)); PIP2(20:4(8Z,11Z,14Z,17Z)/18:1(9Z)); PIP2(22:2(13Z,16Z)/16:0); PIP2(22:3(10Z,13Z,16Z)/16:0); PIP2(22:3(10Z,13Z,16Z)/16:2(9Z,12Z)); PIP2(22:4(10Z,13Z,16Z,19Z)/16:0); PIP2(22:4(7Z,10Z,13Z,16Z)/16:0); PIP2(22:5(4Z,7Z,10Z,13Z,16Z)/16:0); PIP2(22:5(7Z,10Z,13Z,16Z,19Z)/16:0)